a holo-[acyl carrier protein] domain within a fatty acid synthase (cpd48765) in ModelSEED biochemistry

formula C14H26N3O8PR2S, charge 0; SMILES *[NH2+][C@@H](COP(=O)([O-])OCC(C)(C)[C@@H](O)C(=O)NCCC(=O)NCCS)C(*)=O

MetaCyc Holo-Fatty-Acid-Synthase-ACPs

Formed in:
- H2O + a dodecanoyl-[acp domain within a fatty acid synthase] <=> H+ + ddca + a holo-[acyl carrier protein] domain within a fatty acid synthase (rxn57395)
- CoA + a palmitoyl-[acp domain within a fatty acid synthase] <=> Palmitoyl-CoA + a holo-[acyl carrier protein] domain within a fatty acid synthase (rxn57505)
- H2O + a palmitoyl-[acp domain within a fatty acid synthase] <=> H+ + Palmitate + a holo-[acyl carrier protein] domain within a fatty acid synthase (rxn58118)
- CoA + a dodecanoyl-[acp domain within a fatty acid synthase] <=> Lauroyl-CoA + a holo-[acyl carrier protein] domain within a fatty acid synthase (rxn58171)
Consumed in:
- Acetyl-CoA + a holo-[acyl carrier protein] domain within a fatty acid synthase <=> CoA + an acetyl-[acp domain within a fatty acid synthase] (rxn57788)